3-benzyl-3,6 -bis(glutathione)- 6-(hydroxymethyl)-DKP (cpd32818) in ModelSEED biochemistry

formula C32H42N8O15S2, charge -2, mass 842.848; SMILES [NH3+][C@@H](CCC(=O)N[C@@H](CS[C@@]1(CO)NC(=O)[C@@](Cc2ccccc2)(SC[C@H](NC(=O)CC[C@H]([NH3+])C(=O)[O-])C(=O)NCC(=O)[O-])NC1=O)C(=O)NCC(=O)[O-])C(=O)[O-]; InChIKey YJISLDWVIYDIOE-WGTGPSAHSA-L

Synonyms: 3-benzyl-3,6 -bis(glutathione)- 6-(hydroxymethyl)-diketopiperazine; 3-benzyl-3,6 -bis(glutathione)- 6-(hydroxymethyl)piperazine-2,5-dione

MetaCyc CPD-17046

Formed in:
- 2 GSH + 3-benzyl-3,6-dihydroxy-6-(hydroxymethyl)-DKP <=> 2 H2O + 3-benzyl-3,6 -bis(glutathione)- 6-(hydroxymethyl)-DKP (rxn46149)
Consumed in:
- 3-benzyl-3,6 -bis(glutathione)- 6-(hydroxymethyl)-DKP => H+ + 2 5-Oxoproline + 3-benzyl-3,6 -bis(cysteinylglycine)- 6-(hydroxymethyl)-DKP (rxn48304)